Left side:
- (2R)-3-[(2S)-3,5-dioxo-4-[(2E,4R,6R,8E,10E,12E)-4,6,12-trimethyltetradeca-2,8,10,12-tetraenoyl]pyrrolidin-2-yl]-2-hydroxy-2-methylpropanoate [(5S)-5-[(2R)-2-carboxylato-2-hydroxy-2-methylethyl]-2,4-dioxo-3-[(2E,4R,6R,8E,10E,12E)-4,6,12-trimethyltetradeca-2,8,10,12-tetraenoyl]pyrrolidin-3-ide]: CHEBI:167912; formula C25H33NO6, charge -2; SMILES C/C=C(C)/C=C/C=C/C[C@@H](C)C[C@@H](C)/C=C/C(=O)[C-]1C(=O)N[C@@H](C[C@@](C)(O)C(=O)[O-])C1=O
Right side:
- sch 210971 [sch 210971(2−)]: CHEBI:167911; formula C25H33NO6, charge -2; SMILES C/C=C(\C)[C@H]1C=C[C@H]2C[C@@H](C)C[C@@H](C)[C@@H]2[C@H]1/C([O-])=C1/C(=O)N[C@@H](C[C@@](C)(O)C(=O)[O-])C1=O
Reaction SMILES (left to right): C/C=C(C)/C=C/C=C/C[C@@H](C)C[C@@H](C)/C=C/C(=O)[C-]1C(=O)N[C@@H](C[C@@](C)(O)C(=O)[O-])C1=O>>[H][C@]12[C@H](C)C[C@H](C)C[C@]1([H])C=C[C@]([H])(/C(C)=C/C)[C@@H]2/C([O-])=C1/C(=O)N[C@@H](C[C@@](C)(O)C(=O)[O-])C1=O
Status: approved, chemically balanced.

Enzymes curated in Swiss-Prot (1 proteins, 1 organisms):
- Hapsidospora irregularis: tas3, Diels-Alderase tas3 (A0A0F7GGT4; physiological direction left-to-right; experimental; PMID:25885659)

Literature: PMID:25885659

These participants make up RHEA:67320: (2R)-3-[(2S)-3,5-dioxo-4-[(2E,4R,6R,8E,10E,12E)-4,6,12-trimethyltetradeca-2,8,10,12-tetraenoyl]pyrrolidin-2-yl]-2-hydroxy-2-methylpropanoate = sch 210971
